Guanine34-in-tRNA-with-GUN-anticodon (cpd27201) in ModelSEED biochemistry

formula C10H11N5O11P2R2, charge -2; SMILES *OP(=O)([O-])OC[C@H]1O[C@@H](n2cnc3c(=O)[nH]c(N)nc32)[C@H](O)[C@@H]1OP(=O)([O-])O*

Synonyms: guanine34 in tRNA with GUN anticodon

MetaCyc Guanine34-in-tRNA-with-GUN-anticodon

Consumed in:
- Base Q + Guanine34-in-tRNA-with-GUN-anticodon <=> Guanine + tRNAs-with-queuosine (rxn20660, EC 2.4.2.29)
- 7-Aminomethyl-7-carbaguanine + Guanine34-in-tRNA-with-GUN-anticodon <=> Guanine + tRNA-with-7-aminomethyl-7-deazaguanine (rxn25987, EC 2.4.2.29)